Scheme of InsP6 molecular pathways and targets in anti-cancer activities
Inositol Hexaphosphate Inhibits Proliferation and Induces Apoptosis of Colon Cancer Cells by Suppressing the AKT/mTOR Signaling Pathway. Małgorzata Kapral, et al. Molecules. 2017 Oct;22(10):1657. PMC6151581, F9
